Automatic matches of the figure's words to Homo sapiens gene names (unchecked): EXO1, ATM, BRCA2, RAD52, RAD51, RS1, NIN
Automatic matches of the figure's words to Mus musculus gene names (unchecked): Exo1, Atm, Brca2, Rad52, Rad51, Rs1, Nin

Caption: Small molecules enhance knock-in efficiency. (A) Small molecules related to the NHEJ or HDR repair pathway. Inhibitors are labeled in red, activators are labeled in blue. NU7026 inhibits DNA-PK, and SCR7, E1B55K, and E4orf6 inhibit DNA ligase IV. MLN4924, NSC15520, RS-1, Trichostatin A, or Resveratrol enhance CtIP, RPA, RAD51, or ATM, respectively. ATM protein also induces activation of RPA, BRCA2, and RAD51. The i53 is an inhibitor of 53BP1. The i53 activates DNA end resection and recruitment, of BRCA1 to DSBs. (B) HDR activity is increased at S/G2 phase. NHEJ activity is labeled in blue, HDR activity is labeled in red. Small molecules are used to arrest the cell cycle at specific phase, to improve HDR efficiency. L755505, Resveratrol, Mimosine, Aphidicolin, Thymidine and Hydroxyurea block cells at the G1 to S phase before DNA replication, and Nocodazole arrests cell cycle at G2/M phase. Lovastatin also inhibits at early G1, and partially at G2/M phase.
Paper: Evolution of CRISPR towards accurate and efficient mammal genome engineering. Seuk-Min Ryu, et al. BMB Rep. 2019 Aug;52(8):475-481. PMC6726207, F1
Pathway figure: Small molecules enhance knock-in efficiency
